Curated chemical-gene interactions, Comparative Toxicogenomics Database
Organism: Homo sapiens

The compound results in decreased expression of protein:
- BACH1 (PMID 22735309)

The compound results in increased expression of mRNA:
- HMOX1 (PMID 22735309)

The compound results in increased expression of protein:
- HMOX1 (PMID 22735309)

Interactions in context:
- the compound inhibits the reaction [1-Methyl-4-phenylpyridinium results in increased expression of ATF3] (PMID 27432061)
- the compound inhibits the reaction [1-Methyl-4-phenylpyridinium results in increased activity of CASP3 protein] (PMID 27432061)
- the compound inhibits the reaction [1-Methyl-4-phenylpyridinium results in increased expression of DDIT3] (PMID 27432061)
- the compound inhibits the reaction [1-Methyl-4-phenylpyridinium results in decreased expression of GDNF] (PMID 27432061)
- the compound results in increased activity of and affects the localization of NFE2L2 protein (PMID 22735309)
- the compound inhibits the reaction [Rotenone results in decreased phosphorylation of NTRK1 protein] (PMID 23189969)
- staurosporine aglycone inhibits the reaction [the compound inhibits the reaction [Rotenone results in decreased phosphorylation of NTRK1 protein]] (PMID 23189969)
- the compound inhibits the reaction [Rotenone results in decreased phosphorylation of NTRK2 protein] (PMID 23189969)
- staurosporine aglycone inhibits the reaction [the compound inhibits the reaction [Rotenone results in decreased phosphorylation of NTRK2 protein]] (PMID 23189969)
- the compound inhibits the reaction [1-Methyl-4-phenylpyridinium results in increased expression of SNCA] (PMID 27432061)

Effects on cell and tissue processes:
- the compound affects the reaction [Rotenone results in increased apoptotic process], in HeLa Cells (PMID 23189969)
- the compound inhibits the reaction [1-Methyl-4-phenylpyridinium results in increased apoptotic process], in Neurons, Cell Line, Tumor (PMID 27432061)
- the compound inhibits the reaction [Rotenone results in increased apoptotic process], in Neurons, Cell Line, Tumor (PMID 23189969)
- NTRK1 protein affects the reaction [the compound affects the reaction [Rotenone results in increased apoptotic process]], in HeLa Cells (PMID 23189969)
- NTRK2 protein affects the reaction [the compound affects the reaction [Rotenone results in increased apoptotic process]], in HeLa Cells (PMID 23189969)
- staurosporine aglycone affects the reaction [the compound affects the reaction [Rotenone results in increased apoptotic process]], in HeLa Cells (PMID 23189969)
- staurosporine aglycone inhibits the reaction [the compound inhibits the reaction [Rotenone results in increased apoptotic process]], in Neurons, Cell Line, Tumor (PMID 23189969)
- staurosporine aglycone inhibits the reaction [NTRK1 protein affects the reaction [the compound affects the reaction [Rotenone results in increased apoptotic process]]], in HeLa Cells (PMID 23189969)
- staurosporine aglycone inhibits the reaction [NTRK2 protein affects the reaction [the compound affects the reaction [Rotenone results in increased apoptotic process]]], in HeLa Cells (PMID 23189969)
- the compound inhibits the reaction [Rotenone results in increased cell death], in HEK293 Cells (PMID 23189969)
- the compound inhibits the reaction [Rotenone results in increased hydrogen peroxide biosynthetic process], in HeLa Cells (PMID 23189969)
- the compound inhibits the reaction [Rotenone results in increased hydrogen peroxide biosynthetic process], in HEK293 Cells (PMID 23189969)
- the compound inhibits the reaction [Rotenone results in increased hydrogen peroxide biosynthetic process], in Neurons, Cell Line, Tumor (PMID 23189969)
- the compound inhibits the reaction [1-Methyl-4-phenylpyridinium results in increased reactive oxygen species biosynthetic process], in Neurons, Cell Line, Tumor (PMID 27432061)

Compound: echinacoside (MeSH C060297)
